Organism: Homo sapiens
Source: OmniPath curated transcription factor targets

Targets, with the resources that list them (266):
- GPR132: DoRothEA, ENCODE-distal, ReMap
- OFD1 (OFD1 centriole and centriolar satellite protein): DoRothEA, ENCODE-distal, ReMap
- PALLD: ENCODE-distal
- ANXA3: ENCODE-distal
- COL9A2: ENCODE-distal
- RUBCNL: ENCODE-distal
- GNA15: ENCODE-distal
- NPNT: ENCODE-distal
- MYL2: ENCODE-distal
- TDRD1: ENCODE-distal
- KRT6C: ENCODE-distal
- GPR65 (G protein-coupled receptor 65): ENCODE-distal
- TLR7: ENCODE-distal
- MAP3K5: ENCODE-distal
- ARHGAP27: ENCODE-distal
- CRTAM: ENCODE-distal
- JUN: CollecTRI, DoRothEA, ExTRI, GOA, HOCOMOCO, Pavlidis2021, SIGNOR, TRRUST; PMID 10523670, 10849446, 11158308, 12054430, 7760790, 9069290, 9252389
- CLNK: ENCODE-distal
- SERPINB3: ENCODE-distal
- MYO1B: ENCODE-distal
- OR10K2: ENCODE-distal
- KRT75: ENCODE-distal
- HOXC6: ENCODE-distal
- IL21R: DoRothEA, ENCODE-distal, ReMap
- MGLL: DoRothEA, ENCODE-distal, ReMap
- CAP1: ENCODE-distal
- MYH10: CollecTRI, SIGNOR; PMID 15728583
- H4C9 (H4 clustered histone 9): ENCODE-proximal
- RECQL5: ENCODE-distal
- IRF2: DoRothEA, ENCODE-distal, ReMap
- LAD1: ENCODE-distal
- CD22: ENCODE-distal
- FAHD2B: ENCODE-distal
- KRT13: ENCODE-distal
- YAP1: ENCODE-distal
- SERPINB2: ENCODE-distal
- MRPL24: ENCODE-distal
- SRCAP: ENCODE-distal
- THBS1: ENCODE-distal
- GSC: ENCODE-distal
- CSF2: ENCODE-distal
- SP140: DoRothEA, ENCODE-distal, ReMap
- IL4I1: ENCODE-distal
- CCL3 (C-C motif chemokine ligand 3): ENCODE-proximal
- CEACAM5: ENCODE-distal
- FCRLA: ENCODE-proximal
- AFTPH: ENCODE-distal
- ADGRF4: ENCODE-distal
- PROM2: ENCODE-distal
- SERPINB13: ENCODE-distal
- LGALS7B: ENCODE-distal
- ZC3H7A (zinc finger CCCH-type containing 7A): ENCODE-distal
- MSX2: ENCODE-distal
- ALOX5AP: ENCODE-distal
- APP: ENCODE-distal
- P2RY10: ENCODE-distal
- BTLA (B and T lymphocyte associated): DoRothEA, ENCODE-distal, ReMap
- LAMA3 (laminin subunit alpha 3): ENCODE-distal
- HCST: ENCODE-distal
- ITGAX: ENCODE-distal
- TIFA (TRAF interacting protein with forkhead associated domain): DoRothEA, ENCODE-proximal, ReMap
- DNAJB2: DoRothEA, ENCODE-proximal, HOCOMOCO, JASPAR, ReMap
- MAP1LC3B2: DoRothEA, ENCODE-proximal, ReMap
- PTPN6: ENCODE-proximal
- JUP: ENCODE-distal
- GCLC (glutamate-cysteine ligase catalytic subunit): ENCODE-distal
- LIPG: ENCODE-distal
- MYF6: CollecTRI, SIGNOR; PMID 7739551
- PKP1: ENCODE-distal
- KLC3: ENCODE-distal
- HMSD: ENCODE-distal
- KRT15: ENCODE-distal
- ALOX15B: ENCODE-distal
- KRT19: ENCODE-distal
- PRMT1: ENCODE-distal
- NFX1: ENCODE-proximal
- METTL25: DoRothEA, ENCODE-proximal, ReMap
- HOXC5: ENCODE-distal
- SERPINE2: ENCODE-distal
- IL2RG (interleukin 2 receptor subunit gamma): ENCODE-distal
- LY9: ENCODE-proximal
- MAPK7: CollecTRI, DoRothEA, ExTRI, KEGG, TRRUST; PMID 11158308, 11160424, 15085188
- CELF2: ENCODE-distal
- SERPINB5: ENCODE-distal
- PTPRK: ENCODE-distal
- KRT14: ENCODE-distal
- SOST (sclerostin): CollecTRI, DoRothEA, KEGG, TRRUST; PMID 17696759
- NR4A1: CollecTRI, DoRothEA, GEREDB, HOCOMOCO, JASPAR, ReMap, TRRUST; PMID 18079734
- CYTIP: DoRothEA, ENCODE-distal, ReMap
- CLLU1: ENCODE-distal
- APBB1IP: ENCODE-distal
- C16orf54: ENCODE-distal
- RUNX3: ENCODE-distal
- SCIMP: ENCODE-proximal
- DUSP22: DoRothEA, ENCODE-proximal, ReMap
- GPR55: DoRothEA, ENCODE-distal, HOCOMOCO, ReMap
- TRAF3: ENCODE-distal
- AGR2: ENCODE-distal
- ITGB7: ENCODE-distal
- C12orf57: ENCODE-proximal
- GSDMA: ENCODE-distal
- PRR15L: ENCODE-distal
- IGFLR1: ENCODE-distal
- WDR74: ENCODE-proximal
- ZNF365: DoRothEA, ENCODE-distal, ReMap
- KRT31: ENCODE-distal
- FCRL2: ENCODE-distal
- NIBAN3: ENCODE-distal
- SH3BP2: ENCODE-proximal
- SMAGP: ENCODE-distal
- KRT4: ENCODE-distal
- CDKL5: CollecTRI, DoRothEA, GEREDB, HOCOMOCO, JASPAR, SIGNOR, TRRUST; PMID 20513142
- TNFRSF17: ENCODE-proximal
- STX5: ENCODE-proximal
- KRT18 (keratin 18): ENCODE-distal
- ST6GALNAC2: ENCODE-distal
- CTNNA3: CollecTRI, ExTRI, SIGNOR; PMID 15302915, 21598020
- ASCL1: CollecTRI, ENCODE-distal, ExTRI; PMID 17728141
- CIITA: DoRothEA, ENCODE-distal, ReMap
- ACTB (actin beta): ENCODE-proximal
- MECP2: CollecTRI, DoRothEA, GEREDB, SIGNOR, TRRUST; PMID 20513142
- SLC16A14: ENCODE-distal
- ANKRD30BL: ENCODE-proximal
- BHLHE40: DoRothEA, ENCODE-proximal, ReMap
- UBALD2: ENCODE-proximal
- PLEK (pleckstrin): ENCODE-distal
- ADGRF1: ENCODE-distal
- HEPHL1: ENCODE-distal
- TSPOAP1: DoRothEA, ENCODE-proximal, ReMap
- PPP1R13B: ENCODE-distal
- CDKL1: ENCODE-distal
- EPS15L1: DoRothEA, ENCODE-distal, ReMap
- XG: ENCODE-distal
- ARHGAP32: ENCODE-distal
- CSK: ENCODE-proximal
- KRT17: ENCODE-distal
- HDAC9: ARACNe-GTEx, DoRothEA, ENCODE-proximal, HOCOMOCO, JASPAR, ReMap
- WWOX: ENCODE-distal
- PERP: ENCODE-distal
- SDR16C5: ENCODE-distal
- CORO1A: ENCODE-distal
- CD44 (CD44 molecule (IN blood group)): ENCODE-distal
- CRYBG1: DoRothEA, ENCODE-distal, ReMap
- CA2: ENCODE-distal
- KRT6B (keratin 6B): ENCODE-distal
- SLC2A5: ENCODE-distal
- VEGFA: CollecTRI, DoRothEA, TRRUST; PMID 18450586
- HVCN1: ENCODE-distal
- ZCCHC7: DoRothEA, ENCODE-distal, ReMap
- NAPSA: ENCODE-distal
- RASAL3: ENCODE-distal
- CPT1B: CollecTRI, DoRothEA, HOCOMOCO, JASPAR, NTNU.Curated, SIGNOR, TRRUST; PMID 15356291
- KRTDAP: ENCODE-distal
- AREG: ENCODE-distal
- IRAG2: ARACNe-GTEx, DoRothEA, ENCODE-distal, ReMap
- DENND1C: ENCODE-distal
- CAPG: ENCODE-distal
- SERPINB7: ENCODE-distal
- IQCE: ENCODE-distal
- DARS1: ENCODE-distal
- NONO: ENCODE-distal
- GATA3: ENCODE-distal
- H2BC5: ENCODE-proximal
- ZBED5: ENCODE-proximal
- ANO1: ENCODE-distal
- ABCD2: ENCODE-proximal
- ADTRP: ENCODE-distal
- CAPS: ENCODE-distal
- RDX: ENCODE-distal
- IRX4: ENCODE-distal
- TLR10: ENCODE-distal
- IGFL3: ENCODE-distal
- PRNP (prion protein (Kanno blood group)): ENCODE-distal
- MYH14: ENCODE-distal
- TLR1: ENCODE-distal
- FERMT1: ENCODE-distal
- GPR183: ENCODE-distal
- ST3GAL1 (ST3 beta-galactoside alpha-2,3-sialyltransferase 1): ENCODE-distal
- LAMC2: ENCODE-distal
- NKG7: ENCODE-distal
- AGR3: ENCODE-distal
- FCRL5: DoRothEA, ENCODE-distal, ReMap
- BCAS1: ENCODE-distal
- FBXW7: DoRothEA, ENCODE-distal, ReMap
- NECTIN4: ENCODE-distal
- PYGL: ENCODE-distal
- PLCG2: DoRothEA, ENCODE-distal, ReMap
- HSH2D: ENCODE-distal
- ERCC1: ENCODE-distal
- PLEKHS1: ENCODE-distal
- CTSV: ENCODE-distal
- SPIB: ENCODE-distal
- CALML5: ENCODE-distal
- CYP1B1: ENCODE-distal
- MMP10: ENCODE-distal
- AMZ1: ENCODE-distal
- CD37: ENCODE-distal
- SLC45A2: ENCODE-distal
- H1-4: ENCODE-proximal
- CXCR3: DoRothEA, ENCODE-distal, ReMap
- SPN: ENCODE-distal
- SBSN: ENCODE-distal
- CD74 (CD74 molecule): ENCODE-proximal
- APLP2: ENCODE-distal
- RBM25: ENCODE-distal
- CCDC59: ENCODE-proximal
- CALML3: ENCODE-distal
- PTHLH: ENCODE-distal
- NUCLEOLIN: ENCODE-distal
- SCEL: ENCODE-distal
- SEMA3C: ENCODE-distal
- GPR18 (G protein-coupled receptor 18): DoRothEA, ENCODE-distal, ReMap
- FUT8: ENCODE-distal
- EGR2: DoRothEA, ENCODE-distal, ReMap
- FCER2: DoRothEA, ENCODE-distal, ReMap
- MEF2A: CollecTRI, ENCODE-proximal, ExTRI; PMID 9252389
- CD70: ENCODE-distal
- FMN1: DoRothEA, ENCODE-distal, ReMap
- LSR: ENCODE-distal
- TNS4: ENCODE-distal
- MAD1L1: ENCODE-distal
- CLCA2: ENCODE-distal
- THBS2: ENCODE-distal
- RHOH: ENCODE-distal
- KLF6: ENCODE-proximal
- MYH2 (myosin heavy chain 2): CollecTRI, SIGNOR; PMID 15728583
- FXYD3: ENCODE-distal
- ITGB4: ENCODE-distal
- RCL1 (RNA terminal phosphate cyclase like 1): ENCODE-distal
- PMF1: ENCODE-proximal
- LTB4R2: ENCODE-distal
- ZPBP2: ENCODE-proximal
- OPTN: ENCODE-distal
- IKZF3: DoRothEA, ENCODE-proximal, ReMap
- IGFL1: ENCODE-distal
- IL12RB1: ENCODE-distal
- VGLL1: ENCODE-distal
- RFTN1: ARACNe-GTEx, DoRothEA, ENCODE-proximal, ReMap
- NEK6: DoRothEA, ENCODE-distal, HOCOMOCO, JASPAR, ReMap
- LCP1: ENCODE-distal
- STARD13: ENCODE-distal
- KRT80: ENCODE-distal
- ST14: ENCODE-distal
- DMKN (dermokine): ENCODE-distal
- IFIT1: ENCODE-distal
- FUT3: ENCODE-distal
- MS4A1: ENCODE-distal
- SERPINB10: ENCODE-distal
- TLR6: ENCODE-distal
- ITGAL: ENCODE-distal
- LAPTM5: DoRothEA, ENCODE-proximal, ReMap
- INPP4B: ENCODE-distal
- ICOS: ENCODE-distal
- TMEM154: ENCODE-distal
- MYH1: CollecTRI, Pavlidis2021, SIGNOR; PMID 15728583, 17210568
- TGM1: ENCODE-distal
- CYB561A3: ENCODE-distal
- AFAP1L2: ENCODE-distal
- PGK1: ENCODE-distal
- GRHL3: ENCODE-distal
- GCSAM: ENCODE-distal
- ZBTB32 (zinc finger and BTB domain containing 32): ENCODE-distal
- SDR42E1: ENCODE-distal
- SEMA7A: ENCODE-distal
- AURKB: ENCODE-distal
- TSPAN12: ARACNe-GTEx, DoRothEA, ENCODE-distal, ReMap

Transcription factor: MEF2C (myocyte enhancer factor 2C)
